Peptidoglycan recognition proteins
Organism: Homo sapiens
Source: HGNC, mainclass

Members (4):
PGLYRP1, PGLYRP2, PGLYRP3, PGLYRP4